CCT4: innate immunity interactions
Curated in InnateDB. Organism: Homo sapiens.

- Complex of 16 interactors (physical association). pull down, epithelial cell, embryonic kidney cell line, PMID 21827211
- Complex of 18 interactors (physical association). pull down, epithelial cell, embryonic kidney cell line, PMID 21827211
- ISG15 interacts with CCT4 (physical association). affinity chromatography technology, PMID 16009940; coimmunoprecipitation, epithelial cell, cervical cancer cell line, PMID 16009940